A biochemical reaction

[Equation]
5-Amino-6-(5'-phospho-D-ribitylamino)uracil + H2O <=> 5-Amino-6-(1-D-ribitylamino)uracil + Orthophosphate

[Compounds]
* H2O (C00001, H2O)
* Orthophosphate (C00009, H3PO4)
* 5-Amino-6-(5'-phospho-D-ribitylamino)uracil (C04454, C9H17N4O9P)
* 5-Amino-6-(1-D-ribitylamino)uracil (C04732, C9H16N4O6)

[Substrate-product pairs]
* 5-Amino-6-(5'-phospho-D-ribitylamino)uracil / 5-Amino-6-(1-D-ribitylamino)uracil (RC00017)

[Pathways]
* Riboflavin metabolism (map00740)
* Metabolic pathways (map01100)
* Biosynthesis of secondary metabolites (map01110)
* Biosynthesis of cofactors (map01240)

[Modules]
* Riboflavin biosynthesis, plants and bacteria, GTP => riboflavin/FMN/FAD (M00125)
* Riboflavin biosynthesis, fungi, GTP => riboflavin/FMN/FAD (M00911)

Name of this reaction: 5-amino-6-(5-phospho-D-ribitylamino)uracil phosphohydrolase
KEGG reaction R07280

[Enzymes]
* 5-amino-6-(5-phospho-D-ribitylamino)uracil phosphatase (EC 3.1.3.104)

[Orthologs]
* FMN hydrolase / 5-amino-6-(5-phospho-D-ribitylamino)uracil phosphatase (FHY1, K20860): Arabidopsis FHY1
* FMN hydrolase / 5-amino-6-(5-phospho-D-ribitylamino)uracil phosphatase (ybjI, K20861): E. coli ybjI
* FMN hydrolase / 5-amino-6-(5-phospho-D-ribitylamino)uracil phosphatase (yigB, K20862): E. coli yigB
* 5-amino-6-(5-phospho-D-ribitylamino)uracil phosphatase (K21063)
* 5-amino-6-(5-phospho-D-ribitylamino)uracil phosphatase (ycsE, yitU, K21064)
* 5-amino-6-(5-phospho-D-ribitylamino)uracil phosphatase (PYRP2, K22912): Arabidopsis AT4G11570

[Cross-references]
* RHEA: 25200
